EC 3.5.1.52: peptide-N4-(N-acetyl-beta-glucosaminyl)asparagine amidase (BRENDA) (part 4 of 4)
Reaction: Hydrolysis of an N4-(acetyl-beta-D-glucosaminyl)asparagine residue in which the glucosamine residue may be further glycosylated, to yield a (substituted) N-acetyl-beta-D-glucosaminylamine and a peptide containing an aspartate residue

Protein in Sus scrofa: studied in [Makino 1968]
Substrates and products in Sus scrofa: beta-aspartylglycosylamine + H2O -> aspartic acid + NH3 + N-acetylglucosamine (1-L-beta-aspartamido-2-acetamido-1,2-dideoxy-beta-D-glucose) [Makino 1968]; ovalbumin glycopeptide + H2O -> aspartic acid + NH3 + N-acetylglucosamine (Glu-Glu-Lys-Tyr-Asn(oligosaccharide)-Leu-Thr-Ser-Val) [Makino 1968]
KM in Sus scrofa: 1 mM for Beta-aspartylglycosylamine (pH 5.5) [Makino 1968]
Specific activity in Sus scrofa: 0.00275 µmol/min/mg [Makino 1968]
Localisation in Sus scrofa: lysosome [Makino 1968]
Source tissue in Sus scrofa: serum (mammalia) [Makino 1968]
pH optimum in Sus scrofa: 5.5 [Makino 1968]
pH range in Sus scrofa: 4-8.5 [Makino 1968]

Protein in Pisum sativum: studied in [Plummer Jr. 1987]
Substrates and products in Pisum sativum: alpha-dansyl derivative fetuin pentaglycopeptide + H2O -> ? [Plummer Jr. 1987]
Source tissue in Pisum sativum: fruit [Plummer Jr. 1987]
Molecular weight in Pisum sativum: 79500 Da (estimation by HPLC, from a standard curve of proteins of known molecular mass) [Plummer Jr. 1987]
pH optimum in Pisum sativum: 6.5 [Plummer Jr. 1987]

Protein in Cavia porcellus: studied in [Makino 1968]
Substrates and products in Cavia porcellus: beta-aspartylglycosylamine + H2O -> aspartic acid + NH3 + N-acetylglucosamine (1-L-beta-aspartamido-2-acetamido-1,2-dideoxy-beta-D-glucose) [Makino 1968]
Source tissue in Cavia porcellus: serum (mammalia) [Makino 1968]; spleen [Makino 1968]

Protein in Triticum aestivum: studied in [Plummer Jr. 1987]
Substrates and products in Triticum aestivum: alpha-dansyl derivative fetuin pentaglycopeptide + H2O -> ? [Plummer Jr. 1987]
Source tissue in Triticum aestivum: germ [Plummer Jr. 1987]

Protein in Terriglobus roseus DSM 18391: studied in [Wang 2014]
Substrates and products in Terriglobus roseus DSM 18391: dabcyl-Gly-Glu-Asn-(GlcNAcbeta(1->2)Manalpha(1->3)[GlcNAcbeta(1->2)Manalpha(1->6)]Manbeta(1->4)GlcNAcbeta(1->4)GlcNAcbeta)-Arg + H2O -> GlcNAcbeta(1->2)Manalpha(1->3)[GlcNAcbeta(1->2)Manalpha(1->6)]Manbeta(1->4)GlcNAcbeta(1->4)GlcNAc + dabcyl-Gly-Glu-Asn-Arg [Wang 2014]; heat-denatured RNase B and lactoferrin are almost completely deglycosylated by PNGaseH+, profiles of N-glycan products released from the substrates, similar to PNGase F, overview. The acidic enzyme, termed PNGase H+, shows an extremely low pH optimum with a broad substrate specificity. The recombinant PNGase H+ can liberate high mannose-, hybrid- and complex-type N-glycans including core alpha1,3-fucosylated oligosaccharides from both glycoproteins and glycopeptides. PNGase H+ exhibits a better release efficiency over N-glycans without core alpha1,3-fucose compared with PNGase A [Wang 2014]

Protein in Lens culinaris: studied in [Plummer Jr. 1987]
Substrates and products in Lens culinaris: alpha-dansyl derivative fetuin pentaglycopeptide + H2O -> ? [Plummer Jr. 1987]

Protein in Dictyostelium discoideum NC-4 / ATCC 24697: DDB_G0268168 (Q55FC8) (gene Ddpngase) [Gosain 2012]
Natural substrates and products in Dictyostelium discoideum NC-4 / ATCC 24697: the enzyme catalyzes a deglycosylation reaction and cleaves at beta-aspartyl glucosylamine bond and removes complete glycan moiety from the glycoprotein substrate. Its reaction is different from transglutaminase catalyzed transamidating or amide bond formation reaction. The Dictyostelium discoideum PNGase is a functional peptide:N-glycanase enzyme possessing deglycosylation activity, but does not possess any significant transamidation activity [Gosain 2012]

Protein in Yarrowia lipolytica SMS397A: studied in [Lee 2015]
Substrates and products in Yarrowia lipolytica SMS397A: using glycopeptide substrates, PNGase Yl releases various types of N-glycans including high-mannose and complex-type glycans as well as glycans containing core-linked alpha(1,3)-fucose that are frequently found in plants and insects. In comparison with PNGase A, PNGase Yl is able to cleave with higher efficiency the glycans from some denatured glycoproteins. PNGase Yl shows the highest activity toward HRP glycopeptides attached with trimannosyl core glycans containing beta(1,2)-xylose and core-linked alpha, substrate specificity, overview(1,3)-fucose [Lee 2015]

Protein in Arabidopsis thaliana Col-0: MOP10.2 (Q9FFG6), At3g14920 (Q9LKB2) [Uemura 2018]
Substrates and products in Arabidopsis thaliana Col-0: development of an assay system for acidic peptide:N-glycanase (aPNGase) activity in crude plant extract using fluorescence-labeled N-glycopeptides as a substrates, overview. The enzyme produces free N-glycans [Uemura 2018]

Protein in Solanum lycopersicum Micro-Tom: F8QR42 [Uemura 2018]
Substrates and products in Solanum lycopersicum Micro-Tom: development of an assay system for acidic peptide:N-glycanase (aPNGase) activity in crude plant extract using fluorescence-labeled N-glycopeptides as a substrates, overview. The enzyme produces free N-glycans [Uemura 2018]

Protein in Saccharomyces cerevisiae ATCC 204508: PNG1 (Q02890) [Suzuki 2015]
Natural substrates and products in Saccharomyces cerevisiae ATCC 204508: protein-protein interaction involving the cytoplasmic peptide:N-glycanase with DNA repair-related protein Rad23 [Suzuki 2015]

Protein in Schizosaccharomyces pombe 972 / Schizosaccharomyces pombe ATCC 24843: png1 (O74739) [Suzuki 2015]

References:
[Makino 1968] Makino, M.; Kojima, T.; Ohgushi, T.; Yamashina, I. Studies on enzymes acting on glycopeptides (1968), J. Biochem., 63, 186-192.
[Plummer Jr. 1987] Plummer Jr., T.H.; Phelan, A.W.; Tarentino, A.L. Detection and quantification of peptide-N4-(N-acetyl-beta-glucosaminyl)asparagine amidases (1987), Eur. J. Biochem., 163, 167-173.
[Wang 2014] Wang, T.; Cai, Z.P.; Gu, X.Q.; Ma, H.Y.; Du, Y.M.; Huang, K.; Voglmeir, J.; Liu, L. Discovery and characterization of a novel extremely acidic bacterial N-glycanase with combined advantages of PNGase F and A (2014), Biosci. Rep., 34, e00149.
[Gosain 2012] Gosain, A.; Lohia, R.; Shrivastava, A.; Saran, S. Identification and characterization of peptide: N-glycanase from Dictyostelium discoideum (2012), BMC Biochem., 13, 9-20.
[Lee 2015] Lee, K.J.; Gil, J.Y.; Kim, S.Y.; Kwon, O.; Ko, K.; Kim, D.I.; Kim, D.K.; Kim, H.H.; Oh, D.B. Molecular characterization of acidic peptide:N-glycanase from the dimorphic yeast Yarrowia lipolytica (2015), J. Biochem., 157, 35-43.
[Uemura 2018] Uemura, R.; Ogura, M.; Matsumaru, C.; Akiyama, T.; Maeda, M.; Kimura, Y. Novel assay system for acidic peptide N-glycanase (aPNGase) activity in crude plant extract (2018), Biosci. Biotechnol. Biochem., 82, 1172-1175 .
[Suzuki 2015] Suzuki, T. The cytoplasmic peptide N-glycanase (Ngly1) - basic science encounters a human genetic disorder (2015), J. Biochem., 157, 23-34 .